GATAD2B (Homo sapiens): relations recorded in Comparative Toxicogenomics Database
This database curates links between chemicals and genes. Its gene-to-gene pairs are inferred by rule, often only because both genes are linked to the same chemical, so the cited papers may not show a direct effect.

GATAD2B has its expression controlled by FGF2 [PMID 37664457]; NOG [PMID 27188386].
GATAD2B has its state changed by OGA.
GATAD2B is affected by Cuprizon [PMID 34122009]; FR900359 [PMID 37730182]; aflatoxin B1 [PMID 27153756]; aristolochic acid A [PMID 33212167]; atrazine [PMID 22378314]; benzatropine [PMID 34122009]; benzo[a]pyrene [PMID 27901495, 30157460]; cadmium atom [PMID 35301059]; caffeine [PMID 35688186]; cannabidiol [PMID 34122009]; carbamazepine [PMID 25979313]; cisplatin [PMID 27594783]; cobalt dichloride [PMID 19320972]; dicrotophos [PMID 28302478]; dorsomorphin [PMID 27188386]; doxorubicin [PMID 19277126, 29803840]; enzyme inhibitor [PMID 23301498]; ivermectin [PMID 32959892]; lead(0) [PMID 19921347]; methylmercury chloride [PMID 28001369]; paracetamol [PMID 22230336]; phenylmercury acetate [PMID 26272509, 27188386]; trichostatin A [PMID 24935251, 26272509, 27188386]; urethane [PMID 28818685]; valproic acid [PMID 23179753, 24383497, 24935251, 25979313, 26272509, 27188386 and 1 more].